Drug: Upadacitinib hydrate (JAN)
KEGG drug D11048
Also called: Upadacitinib hemihydrate; Rinvoq (TN)

[Properties]
  Formula: (C17H19F3N6O)2. H2O
  Exact mass: 778.3251
  Mol weight: 778.7504

[Efficacy]
  Antirheumatic, Janus kinase (JAK) inhibitor

[Diseases]
  Rheumatoid arthritis
  Psoriatic arthritis
  Atopic dermatitis
  Ulcerative colitis
  Ankylosing spondylitis

[Targets]
  JAK1

[Pathways of the targets]
  JAK-STAT signaling pathway (hsa04630)

[Metabolism]
  Enzyme: CYP3A4; CYP2D6

[Class]
  Anti-inflammatory
  DG01985  Disease modifying anti-rheumatic drug (DMARD)
  DG02020  JAK inhibitor
  Dermatological agent
  DG03243  Atopic dermatitis agent
  Metabolizing enzyme substrate
  DG01644  CYP2D6 substrate
  DG01633  CYP3A/CYP3A4 substrate
  DG02913  CYP3A4 substrate

[Classification]
  Anatomical Therapeutic Chemical (ATC) classification > L ANTINEOPLASTIC AND IMMUNOMODULATING AGENTS > L04 IMMUNOSUPPRESSANTS > L04A IMMUNOSUPPRESSANTS > L04AF Janus-associated kinase (JAK) inhibitors > L04AF03 Upadacitinib
  USP drug classification > Immunological Agents > Immunological Agents, Other > JAK Inhibitors > Upadacitinib
  Therapeutic category of drugs in Japan > 3  Agents affecting metabolism > 39  Other agents affecting metabolism > 399  Miscellaneous > 3999  Others
  Drug groups > Anti-inflammatory > DG01985  Disease modifying anti-rheumatic drug (DMARD) > DG02020  JAK inhibitor > DG02829  Upadacitinib
  Drug groups > Dermatological agent > DG03243  Atopic dermatitis agent
  Drug groups > Metabolizing enzyme substrate > DG01644  CYP2D6 substrate > DG02829  Upadacitinib
  Drug groups > Metabolizing enzyme substrate > DG01633  CYP3A/CYP3A4 substrate > DG02913  CYP3A4 substrate > DG02829  Upadacitinib
  Drug classes > Immunological agent > DG02020  JAK inhibitor
  Drug classes > Antirheumatic agent > DG01985  Disease modifying anti-rheumatic drug (DMARD)
  Drug classes > Dermatological agent > DG03243  Atopic dermatitis agent
  Target-based classification of drugs > Protein kinases > Non-receptor tyrosine kinases > JAK family > JAK1
  New drug approvals in the USA [br08319.html] > New molecular entities and new therapeutic biological products
  New drug approvals in Europe [br08329.html] > European public assessment reports (EPAR) authorised medicine
  New drug approvals in Japan [br08318.html] > Drugs with new active ingredients
  New drug approvals in the USA, Europe and Japan [br08328.html] > Approval dates by FDA, EMA and PMDA
  Drug metabolizing enzymes and transporters [br08309.html] > Drug metabolizing enzymes

[Comment]
  Therapeutic category: 3999
  ATC code: L04AF03
  Chemical structure group: DG02829
  Product (DG02829): D10994<US> D11048<JP>

[Cross-references]
  PubChem: 363669761
